CDP-1,2-dioctadec-11-enoylglycerol (cpd15420) in ModelSEED biochemistry

formula C48H83N3O15P2, charge -2, mass 1003.0

BiGG cdpdodec11eg

Formed in:
- CTP + 1,2-dioctadec-11-enoyl-sn-glycerol 3-phosphate <=> PPi + CDP-1,2-dioctadec-11-enoylglycerol (rxn08312, EC 2.7.7.41)
Consumed in:
- H2O + CDP-1,2-dioctadec-11-enoylglycerol <=> CMP + H+ + 1,2-dioctadec-11-enoyl-sn-glycerol 3-phosphate (rxn08205, EC 3.6.1.26)
- Glycerol-3-phosphate + CDP-1,2-dioctadec-11-enoylglycerol <=> CMP + Phosphatidylglycerophosphate dioctadec-11-enoyl (rxn09114, EC 2.7.8.5)
- L-Serine + CDP-1,2-dioctadec-11-enoylglycerol <=> CMP + 2 H+ + phosphatidylserine dioctadec-11-enoyl (rxn09211, EC 2.7.8.8)